Anthocyanin biosynthetic pathways for the three major pigment types
A phylogenetic examination of the primary anthocyanin production pathway of the Plantae. James J Campanella, et al. Bot Stud. 2014 Dec;55:10. PMC5432750, F1

Anthocyanin biosynthetic pathways for the three major pigment types. CS = Chalcone synthase, CHI = Chalcone isomerase, FHT = Flavanone 3-hydroxylase, DFR = Dihydroflavonol 4-reductase, ANS = Anthocyanidin synthase, F3GT = Flavonoid 3′-glucosyltransferase, F3′H = Flavonoid 3′-hydroxylase, F3′5′H = Flavonoid 3′5′-hydroxylase.
